Reaction: 1,2-Diacyl-sn-glycerol(18:1(9Z)/20:5(5Z,8Z,11Z,14Z,17Z)) (MNXM1091549) + Phosphatidylcholine(18:0/22:6(4Z,7Z,10Z,13Z,16Z,19Z)) (MNXM1093761) = 1-18:0-2-lysophosphatidylcholine (MNXM1091651) + Triacylglycerol (18:1(9Z)/20:5(5Z,8Z,11Z,14Z,17Z)/22:6(4Z,7Z,10Z,13Z,16Z,19Z)) (MNXM1094219)
Not balanced or not checked.
Compounds:
- 1,2-Diacyl-sn-glycerol(18:1(9Z)/20:5(5Z,8Z,11Z,14Z,17Z)) (MNXM1091549; biggM:12dgr1819Z205n3)
- Phosphatidylcholine(18:0/22:6(4Z,7Z,10Z,13Z,16Z,19Z)) (MNXM1093761; biggM:pc180226n3)
- 1-18:0-2-lysophosphatidylcholine (MNXM1091651; biggM:1agpc180)
- Triacylglycerol (18:1(9Z)/20:5(5Z,8Z,11Z,14Z,17Z)/22:6(4Z,7Z,10Z,13Z,16Z,19Z)) (MNXM1094219; biggM:tag1819Z205n3226n3)

The same reaction in each source database:
- BiGG: 1-18:0-2-lysophosphatidylcholine + Triacylglycerol (18:1(9Z)/20:5(5Z,8Z,11Z,14Z,17Z)/22:6(4Z,7Z,10Z,13Z,16Z,19Z)) = 1,2-Diacyl-sn-glycerol(18:1(9Z)/20:5(5Z,8Z,11Z,14Z,17Z)) + Phosphatidylcholine(18:0/22:6(4Z,7Z,10Z,13Z,16Z,19Z))

Names: Phospholipid: diacylglycerol acyltransferase (18:1(9Z)/20:5(5Z,8Z,11Z,14Z,17Z)/22:6(4Z,7Z,10Z,13Z,16Z,19Z))

Source identifiers: BiGG PLDAGAT_OLE_EPA_DHA_PC_4_c
MetaNetX MNXR161775
